Regulated entity: BAG2
Type: protein
Organism: Homo sapiens
Identifier: O95816
Protein name: BAG family molecular chaperone regulator 2

Curated causal relations that act on it:
- MAPKAPK2 (MAP kinase-activated protein kinase 2) up-regulates BAG2 by phosphorylation at Ser20 (GRFCRSSsMADRSSR).
  Evidence (PMID 15271996; Homo sapiens, HeLa cell): We provided definite evidence that mapkapk2 phosphorylates bag2 at ser 20 in vitro and in vivo. These results demonstrate that bag2 is a novel component of the p38 mapk signaling pathways.